D-tagatose 6-phosphate degradation in Escherichia coli (strain SMS-3-5 / SECEC)

Class: Carbohydrate metabolism

Sub-pathway: D-glyceraldehyde 3-phosphate and glycerone phosphate from D-tagatose 6-phosphate
Step 2 of 2: D-tagatose-1,6-bisphosphate aldolase subunit GatY, gene gatY (EcSMS35_0968), UniProt B1LN92, EC 4.1.2.40
  D-tagatofuranose 1,6-bisphosphate = D-glyceraldehyde 3-phosphate + dihydroxyacetone phosphate [RHEA:22948]
  Cofactors: Zn(2+)
  Function: Catalytic subunit of the tagatose-1,6-bisphosphate aldolase GatYZ, which catalyzes the reversible aldol condensation of dihydroxyacetone phosphate (DHAP or glycerone-phosphate) with glyceraldehyde 3-phosphate (G3P) to produce tagatose 1,6-bisphosphate (TBP). Requires GatZ subunit for full activity and stability. Is involved in the catabolism of galactitol.
  Evidence for the pathway: by sequence model
Step 2 of 2: D-tagatose-1,6-bisphosphate aldolase subunit GatZ, gene gatZ (EcSMS35_0969), UniProt B1LN93
  Function: Component of the tagatose-1,6-bisphosphate aldolase GatYZ that is required for full activity and stability of the Y subunit. Could have a chaperone-like function for the proper and stable folding of GatY. When expressed alone, GatZ does not show any aldolase activity. Is involved in the catabolism of galactitol.
  Evidence for the pathway: by sequence model
Step 2 of 2: D-tagatose-1,6-bisphosphate aldolase subunit KbaY, gene kbaY (EcSMS35_3436), UniProt B1LFP2, EC 4.1.2.40
  D-tagatofuranose 1,6-bisphosphate = D-glyceraldehyde 3-phosphate + dihydroxyacetone phosphate [RHEA:22948]
  Cofactors: Zn(2+)
  Function: Catalytic subunit of the tagatose-1,6-bisphosphate aldolase KbaYZ, which catalyzes the reversible aldol condensation of dihydroxyacetone phosphate (DHAP or glycerone-phosphate) with glyceraldehyde 3-phosphate (G3P) to produce tagatose 1,6-bisphosphate (TBP). Requires KbaZ subunit for full activity and stability.
  Evidence for the pathway: by sequence model
Step 2 of 2: D-tagatose-1,6-bisphosphate aldolase subunit KbaZ, gene kbaZ (EcSMS35_3429), UniProt B1LFN5
  Function: Component of the tagatose-1,6-bisphosphate aldolase KbaYZ that is required for full activity and stability of the Y subunit. Could have a chaperone-like function for the proper and stable folding of KbaY. When expressed alone, KbaZ does not show any aldolase activity.
  Evidence for the pathway: by sequence model
